6-ketocholestanol
Rattus norvegicus, Comparative Toxicogenomics Database, MeSH C063833

Effects on cell and tissue processes:
- 6-ketocholestanol inhibits the reaction [regorafenib results in decreased ATP biosynthetic process], in Hepatocytes, Cells, Cultured (PMID 25445804)
- 6-ketocholestanol inhibits the reaction [regorafenib results in increased oxidative phosphorylation uncoupler activity], in Liver, Mitochondria (PMID 25445804)
- 6-ketocholestanol inhibits the reaction [regorafenib results in increased oxidative phosphorylation uncoupler activity], in Hepatocytes, Cells, Cultured (PMID 25445804)
- 6-ketocholestanol inhibits the reaction [regorafenib affects regulation of mitochondrial membrane permeability], in Hepatocytes, Cells, Cultured (PMID 25445804)
- 6-ketocholestanol inhibits the reaction [regorafenib affects regulation of mitochondrial membrane potential], in Hepatocytes, Cells, Cultured (PMID 25445804)
